Transport, mitochondrial in Homo sapiens (part 2 of 2)
Subsystem of Swainston2016 - Reconstruction of human metabolic network (Recon 2.2) (BioModels MODEL1603150001), a genome-scale metabolic model of Homo sapiens. It holds 288 reactions and 32 genes.

- H+ [cytoplasm] + 2-oxoglutarate(2-) [mitochondrion] + citrate(3-) [cytoplasm] → H+ [mitochondrion] + 2-oxoglutarate(2-) [cytoplasm] + citrate(3-) [mitochondrion]. Mitochondrial Carrier (MC) TCDB:2.A.29.7.2, encoded by SLC25A1. PMID 14598172.
- 2-oxoglutarate(2-) [cytoplasm] + phosphate [mitochondrion] → phosphate [cytoplasm] + 2-oxoglutarate(2-) [mitochondrion]. Mitochondrial Carrier (MC) TCDB:2.A.29.2.7, encoded by SLC25A10. PMID 10585886, 14598172, 4424886, 4441366, 5099217, 8329439.
- H+ [cytoplasm] + 2-oxoglutarate(2-) [mitochondrion] + isocitrate(3-) [cytoplasm] → H+ [mitochondrion] + 2-oxoglutarate(2-) [cytoplasm] + isocitrate(3-) [mitochondrion]. Mitochondrial Carrier (MC) TCDB:2.A.29.7.2, encoded by SLC25A1. PMID 14598172.
- 2-oxoglutarate(2-) [mitochondrion] + glutathionate(1-) [cytoplasm] ⇌ 2-oxoglutarate(2-) [cytoplasm] + glutathionate(1-) [mitochondrion]. Mitochondrial Carrier (MC) TCDB:2.A.29.2.1, encoded by SLC25A11. PMID 15845418.
- phosphate [mitochondrion] + glutathionate(1-) [cytoplasm] ⇌ phosphate [cytoplasm] + glutathionate(1-) [mitochondrion]. Mitochondrial Carrier (MC) TCDB:2.A.29.2.7, encoded by SLC25A10. PMID 15845418, 16600197, 9639574.
- isocitrate(3-) [mitochondrion] + (S)-malate(2-) [cytoplasm] ⇌ isocitrate(3-) [cytoplasm] + (S)-malate(2-) [mitochondrion]. Mitochondrial Carrier (MC) TCDB:2.A.29.7.2, encoded by SLC25A1. PMID 14598172, 16919238, 17173541, 18406340, 8132483.
- isocitrate(3-) [mitochondrion] + succinate(2-) [cytoplasm] ⇌ isocitrate(3-) [cytoplasm] + succinate(2-) [mitochondrion]. Mitochondrial Carrier (MC) TCDB:2.A.29.7.2, encoded by SLC25A1. PMID 14598172, 16919238, 17173541, 18406340, 8132483.
- isocitrate(3-) [mitochondrion] + oxalate(2-) [cytoplasm] ⇌ isocitrate(3-) [cytoplasm] + oxalate(2-) [mitochondrion]. Mitochondrial Carrier (MC) TCDB:2.A.29.7.2, encoded by SLC25A1. PMID 14598172, 16919238, 17173541, 18406340, 8132483.
- H+ [cytoplasm] + isocitrate(3-) [cytoplasm] + succinate(2-) [mitochondrion] → H+ [mitochondrion] + isocitrate(3-) [mitochondrion] + succinate(2-) [cytoplasm]. Mitochondrial Carrier (MC) TCDB:2.A.29.7.2, encoded by SLC25A1. PMID 14598172.
- phosphoenolpyruvate [cytoplasm] + isocitrate(3-) [mitochondrion] → isocitrate(3-) [cytoplasm] + phosphoenolpyruvate [mitochondrion]. Mitochondrial Carrier (MC) TCDB:2.A.29.7.2, encoded by SLC25A1. PMID 14598172.
- H+ [cytoplasm] + isocitrate(3-) [cytoplasm] + (S)-malate(2-) [mitochondrion] → H+ [mitochondrion] + isocitrate(3-) [mitochondrion] + (S)-malate(2-) [cytoplasm]. Mitochondrial Carrier (MC) TCDB:2.A.29.7.2, encoded by SLC25A1. PMID 14598172.
- hydrogensulfite [mitochondrion] + (S)-malate(2-) [cytoplasm] ⇌ hydrogensulfite [cytoplasm] + (S)-malate(2-) [mitochondrion]. Malate:sulfite antiport, mitochondrial, encoded by SLC25A10. PMID 14598172, 4441366.
- phosphate [mitochondrion] + (S)-malate(2-) [cytoplasm] ⇌ phosphate [cytoplasm] + (S)-malate(2-) [mitochondrion]. malate transport, mitochondrial, encoded by SLC25A10. PMID 14598172.
- (S)-malate(2-) [cytoplasm] + thiosulfate(2-) [mitochondrion] ⇌ (S)-malate(2-) [mitochondrion] + thiosulfate(2-) [cytoplasm]. Malate:thiosulfate antiport, mitochondrial, encoded by SLC25A10. PMID 14598172, 4441366.
- H+ [cytoplasm] + (S)-malate(2-) [mitochondrion] + cis-aconitate(3-) [cytoplasm] → H+ [mitochondrion] + (S)-malate(2-) [cytoplasm] + cis-aconitate(3-) [mitochondrion]. Mitochondrial Carrier (MC) TCDB:2.A.29.7.2, encoded by SLC25A1. PMID 14598172.
- hydrogensulfite [mitochondrion] + succinate(2-) [cytoplasm] ⇌ hydrogensulfite [cytoplasm] + succinate(2-) [mitochondrion]. Mitochondrial Carrier (MC) TCDB:2.A.29.2.2, encoded by SLC25A10. PMID 10585886, 14598172, 4424886, 4441366, 5099217, 8329439.
- hydrogensulfite [mitochondrion] + malonic acid [cytoplasm] ⇌ hydrogensulfite [cytoplasm] + malonic acid [mitochondrion]. Mitochondrial Carrier (MC) TCDB:2.A.29.2.2, encoded by SLC25A10. PMID 10585886, 14598172, 4424886, 4441366, 5099217, 8329439.
- phosphate [mitochondrion] + malonic acid [cytoplasm] ⇌ phosphate [cytoplasm] + malonic acid [mitochondrion]. Mitochondrial Carrier (MC) TCDB:2.A.29.2.2, encoded by SLC25A10. PMID 10585886, 14598172, 4424886, 4441366, 5099217, 8329439.
- sulfate [mitochondrion] + malonic acid [cytoplasm] ⇌ sulfate [cytoplasm] + malonic acid [mitochondrion]. Mitochondrial Carrier (MC) TCDB:2.A.29.2.2, encoded by SLC25A10. PMID 10585886, 14598172, 4424886, 4441366, 5099217, 8329439.
- H+ [cytoplasm] + citrate(3-) [cytoplasm] + succinate(2-) [mitochondrion] → H+ [mitochondrion] + citrate(3-) [mitochondrion] + succinate(2-) [cytoplasm]. Mitochondrial Carrier (MC) TCDB:2.A.29.7.2, encoded by SLC25A1. PMID 14598172.
- H+ [cytoplasm] + isocitrate(3-) [cytoplasm] + oxalate(2-) [mitochondrion] → H+ [mitochondrion] + isocitrate(3-) [mitochondrion] + oxalate(2-) [cytoplasm]. Mitochondrial Carrier (MC) TCDB:2.A.29.7.2, encoded by SLC25A1. PMID 14598172.
- phosphate [mitochondrion] + oxalate(2-) [cytoplasm] ⇌ phosphate [cytoplasm] + oxalate(2-) [mitochondrion]. Mitochondrial Carrier (MC) TCDB:2.A.29.2.7, encoded by SLC25A10. PMID 10585886, 14598172, 4424886, 4441366, 5099217, 8329439.
- H+ [cytoplasm] + citrate(3-) [cytoplasm] + oxalate(2-) [mitochondrion] → H+ [mitochondrion] + citrate(3-) [mitochondrion] + oxalate(2-) [cytoplasm]. Mitochondrial Carrier (MC) TCDB:2.A.29.7.2, encoded by SLC25A1. PMID 14598172.
- H+ [cytoplasm] + cis-aconitate(3-) [cytoplasm] + oxalate(2-) [mitochondrion] → H+ [mitochondrion] + oxalate(2-) [cytoplasm] + cis-aconitate(3-) [mitochondrion]. Mitochondrial Carrier (MC) TCDB:2.A.29.7.2, encoded by SLC25A1. PMID 14598172.
- L-glutamine [cytoplasm] → L-glutamine [mitochondrion]. L-glutamine transport via electroneutral transporter, no gene assigned. TV (6/7/2005) Study in rat liver (Soboll, 1991)
- glyoxylate [cytoplasm] ⇌ glyoxylate [mitochondrion]. glyoxylate transport, mitochondrial, no gene assigned. PMID 15240345.
- glycine betaine [mitochondrion] ⇌ glycine betaine [cytoplasm]. Glycine betaine transport via diffusion (mitochondria to cytosol), no gene assigned. PMID 8443213.
- glycerol [cytoplasm] ⇌ glycerol [mitochondrion]. glycerol transport, no gene assigned.
- glycine [cytoplasm] ⇌ glycine [mitochondrion]. glycine passive transport to mitochondria, no gene assigned. PMID 7388024. TDV Biochim Biophys Acta. 1980 Jun 6;598(3):588-94
- guanosine [cytoplasm] ⇌ guanosine [mitochondrion]. guanosine facilated transport in mitochondria, encoded by SLC29A1. PMID 10722669, 12838422, 14607828.
- hydrogen peroxide [cytoplasm] → hydrogen peroxide [mitochondrion]. hydrogen peroxide mitochondrial transport, no gene assigned. PMID 2989289.
- H2O [cytoplasm] ⇌ H2O [mitochondrion]. H2O transport, mitochondrial, encoded by AQP8. PMID 15749715.
- (3S)-3-hydroxy-3-methylglutaryl-CoA [cytoplasm] ⇌ (3S)-3-hydroxy-3-methylglutaryl-CoA [mitochondrion]. Hydroxymethylglutaryl-CoA reversible mitochondrial transport, no gene assigned. PMID 14713247.
- H+ [mitochondrial intermembrane space] → H+ [mitochondrion]. Uncoupling protein, encoded by SLC25A14 or UCP1 or UCP2 or UCP3 or SLC25A27. PMID 14598172.
- L-isoleucine [cytoplasm] ⇌ L-isoleucine [mitochondrion]. Isoleucine mitochondrial transport, no gene assigned. PMID 11004451.
- inosine [cytoplasm] ⇌ inosine [mitochondrion]. inosine facilated transport in mitochondria, encoded by SLC29A1. PMID 10722669, 12838422, 14607828.
- L-leucine [cytoplasm] ⇌ L-leucine [mitochondrion]. leucine mitochondrial transport, no gene assigned. PMID 11004451.
- (S)-lactate [cytoplasm] → (S)-lactate [mitochondrion]. L-lactate transport via diffusion (cytosol to mitochondria), encoded by AQP9. PMID 12096044, 16126913, 9733774.
- H+ [cytoplasm] + (S)-lactate [cytoplasm] ⇌ H+ [mitochondrion] + (S)-lactate [mitochondrion]. L-lactate transport, mitochondrial, encoded by SLC16A1.
- N-acetyl-L-aspartate(2-) [mitochondrion] → N-acetyl-L-aspartate(2-) [cytoplasm]. N-acetyl-L-aspartate transport (mitochondria to cytosol), no gene assigned. PMID 11279290.
- superoxide [cytoplasm] ⇌ superoxide [mitochondrion]. superoxide anion transport via diffusion (mitochondria), no gene assigned. PMID 12939409.
- dioxygen [cytoplasm] ⇌ dioxygen [mitochondrion]. O2 transport (diffusion), no gene assigned. PMID 2551143.
- octanoyl-CoA(4-) [cytoplasm] → octanoyl-CoA(4-) [mitochondrion]. octanoyl(n-C8:0)-CoA transport, no gene assigned.
- ferroheme b [mitochondrion] ⇌ ferroheme b [cytoplasm]. Heme transport to cytosol, no gene assigned. TDV changed name to"tm" to indicate mitochondrial transport NCD
- H+ [cytoplasm] + phosphate [cytoplasm] → H+ [mitochondrion] + phosphate [mitochondrion]. phosphate transporter, mitochondrial, encoded by SLC25A3. PMID 14598172.
- propionate [cytoplasm] → propionate [mitochondrion]. Propionate transport, diffusion, no gene assigned. PMID 8135845. TDV Short-chain fatty acid can diffuse through mitochondrial membrane
- pregnenolone [cytoplasm] ⇌ pregnenolone [mitochondrion]. pregnenolone intracellular transport, no gene assigned. unknown mechanism NJ
- L-proline [cytoplasm] ⇌ L-proline [mitochondrion]. L-proline transport, mitochondrial, no gene assigned.
- L-glutamate(1-) [mitochondrion] + L-proline [cytoplasm] ⇌ L-glutamate(1-) [cytoplasm] + L-proline [mitochondrion]. Facilitated diffusion, no gene assigned. PMID 11004451, 8898903.
- H+ [mitochondrial intermembrane space] + L-glutamate(1-) [cytoplasm] + L-aspartate(1-) [mitochondrion] → H+ [mitochondrion] + L-glutamate(1-) [mitochondrion] + L-aspartate(1-) [cytoplasm]. aspartate-glutamate mitochondrial shuttle, encoded by SLC25A12 or SLC25A13. PMID 14598172.
- 3-sulfino-L-alanine(1-) [mitochondrion] + L-aspartate(1-) [cytoplasm] ⇌ 3-sulfino-L-alanine(1-) [cytoplasm] + L-aspartate(1-) [mitochondrion]. cysteinesulfinate-aspartate mitochondrial shuttle, encoded by SLC25A12 or SLC25A13. PMID 486467, 14598172.
- H+ [cytoplasm] + L-glutamate(1-) [cytoplasm] → H+ [mitochondrion] + L-glutamate(1-) [mitochondrion]. L-glutamate reversible transport via proton symport, mitochondrial, encoded by SLC25A12 or SLC25A13 or SLC25A18 or SLC25A22. PMID 14598172.
- pyridoxamine 5'-phosphate(1-) [cytoplasm] ⇌ pyridoxamine 5'-phosphate(1-) [mitochondrion]. Pyridoxamine 5-phosphate transport via diffusion, mitochondrial, no gene assigned. PMID 6263901, 7174673.
- pyridoxal 5'-phosphate(2-) [cytoplasm] ⇌ pyridoxal 5'-phosphate(2-) [mitochondrion]. Pyridoxal 5-phosphate transport via diffusion, mitochondrial, no gene assigned. PMID 6263901, 7174673.
- sarcosine [cytoplasm] → sarcosine [mitochondrion]. Sarcosine transport (mitochondrial), no gene assigned.
- thiocyanate [mitochondrion] → thiocyanate [cytoplasm]. Thiocyanate transport via diffusion (mitochondrial), no gene assigned. PMID 6351723. thiocyanate is found excreted in urine (PMID: 6351723) MM
- (6S)-5,6,7,8-tetrahydrofolate(2-) [cytoplasm] ⇌ (6S)-5,6,7,8-tetrahydrofolate(2-) [mitochondrion]. 5,6,7,8-Tetrahydrofolate transport, diffusion, mitochondrial, no gene assigned. PMID 11375437.
- H2O [mitochondrion] + thiamine(1+) monophosphate(2-) [cytoplasm] ⇌ H2O [cytoplasm] + thiamine(1+) monophosphate(2-) [mitochondrion]. Thiamine monophosphate transport, mitochondrial, no gene assigned. PMID 12014993, 9755848.
- 2 H2O [mitochondrion] + thiamine(1+) diphosphate(1-) [cytoplasm] → 2 H2O [cytoplasm] + thiamine(1+) diphosphate(1-) [mitochondrion]. Thiamine diphosphate transport in via anion antiport, mitochondria, no gene assigned. PMID 12014993.
- H+ [cytoplasm] + thiamine(1+) [cytoplasm] → H+ [mitochondrion] + thiamine(1+) [mitochondrion]. Thiamine transport in via proton symport, mitochondrial, no gene assigned. PMID 12014993.
- thymidine [cytoplasm] ⇌ thymidine [mitochondrion]. thymd transport, encoded by SLC29A1. PMID 10722669, 12838422, 14607828.
- uridine [cytoplasm] ⇌ uridine [mitochondrion]. uridine facilated transport in mitochondria, encoded by SLC29A1. PMID 10722669, 12838422, 14607828.
- L-valine [cytoplasm] ⇌ L-valine [mitochondrion]. Valine reversible mitochondrial transport, no gene assigned. PMID 11004451.
- vitamin D2 [mitochondrion] ⇌ vitamin D2 [cytoplasm]. Vitamin D2 transport from mitochondria, no gene assigned. I am not sure how vitamin D3 is transported in cytosol based on Vitamins, G.F.M. Ball,2004, Blackwell publishing, 1st ed (book) pg.193 IT
- calciol [mitochondrion] → calciol [cytoplasm]. Vitamin D3 transport from mitochondria, no gene assigned. I am not sure how vitamin D3 is transported in cytosol based on Vitamins, G.F.M. Ball,2004, Blackwell publishing, 1st ed (book) pg.193 IT
- 26-hydroxycholesterol [endoplasmic reticulum] ⇌ 26-hydroxycholesterol [mitochondrion]. 27 hydroxy cholesterol transport, no gene assigned. unknown mechanism NJ
- 5beta-cholestane-3alpha,7alpha-diol [cytoplasm] ⇌ 5beta-cholestane-3alpha,7alpha-diol [mitochondrion]. lipid, flip-flop intracellular transport, no gene assigned. PMID 12840657. cholesterol precursor, transport by "diffusion" -> actually beleived to be flip-flop mechanism (PMID: 12840657). NJ
- 5beta-cholestane-3alpha,7alpha,12alpha-triol [cytoplasm] ⇌ 5beta-cholestane-3alpha,7alpha,12alpha-triol [mitochondrion]. lipid, flip-flop intracellular transport, no gene assigned. PMID 12840657. cholesterol precursor, transport by "diffusion" -> actually beleived to be flip-flop mechanism (PMID: 12840657). NJ
- GTP(4-) [cytoplasm] + GDP(3-) [mitochondrion] ⇌ GDP(3-) [cytoplasm] + GTP(4-) [mitochondrion]. Mitochondrial Carrier (MC) TCDB:2.A.29.21.1, encoded by SLC25A6. PMID 11078702.
- ammonium [cytoplasm] ⇌ ammonium [mitochondrion]. Free diffusion, no gene assigned. PMID 3888072.
- 1,4-butanediammonium [mitochondrion] ⇌ 1,4-butanediammonium [cytoplasm]. Active transport, no gene assigned. PMID 1526979.
- thymine [cytoplasm] → thymine [mitochondrion]. Postulated transport reaction, no gene assigned. PMID 12006583, 1260500, 12838422, 14747464, 16595656, 168203, 17187757, 17279066, 3728675, 6778226, 7419607, 7479738, 8438778.
- 3-phosphonato-D-glycerate(3-) [mitochondrion] → 3-phosphonato-D-glycerate(3-) [cytoplasm]. Postulated transport reaction, no gene assigned. PMID 4358819.
- hydrogencarbonate [cytoplasm] ⇌ hydrogencarbonate [mitochondrion]. Free diffusion, no gene assigned. PMID 911815.
- dGMP(2-) [mitochondrion] → dGMP(2-) [cytoplasm]. Facilitated diffusion, no gene assigned. PMID 14770309, 14770310.
- folic acid [cytoplasm] → folic acid [mitochondrion]. Facilitated diffusion, no gene assigned. PMID 14739191, 14977409, 14998787, 16109384, 16171773, 16750224.
- pantetheine [mitochondrion] ⇌ pantetheine [cytoplasm]. Facilitated diffusion, no gene assigned. PMID 15975683.
- 5,6-dihydrothymine [mitochondrion] → 5,6-dihydrothymine [cytoplasm]. Facilitated diffusion, no gene assigned. PMID 1260500.
- 5beta-cholestane-3alpha,7alpha,26-triol [mitochondrion] ⇌ 5beta-cholestane-3alpha,7alpha,26-triol [cytoplasm]. Postulated transport reaction, no gene assigned. PMID 10884298, 6469982.
- 3alpha,7alpha-dihydroxy-5beta-cholest-24-enoyl-CoA [mitochondrion] ⇌ 3alpha,7alpha-dihydroxy-5beta-cholest-24-enoyl-CoA [cytoplasm]. Postulated transport reaction, no gene assigned. PMID 10884298, 6469982.
- L-tyrosine [cytoplasm] → L-tyrosine [mitochondrion]. Vesicular transport, no gene assigned. PMID 10049700, 10574970, 11389679, 11557028, 11564694, 12824232, 12930836, 14574404, 16288981, 911815.
- dTMP(2-) [cytoplasm] ⇌ dTMP(2-) [mitochondrion]. Facilitated diffusion, no gene assigned. PMID 17124168.
- propionyl-CoA(4-) [cytoplasm] ⇌ propionyl-CoA(4-) [mitochondrion]. Postulated transport reaction (EC 6.2.1.3), no gene assigned. PMID 8584017.
- L-alanine [cytoplasm] → L-alanine [mitochondrion]. Transport reaction, no gene assigned. PMID 12930836, 16288981, 911815.
- L-methionine [cytoplasm] → L-methionine [mitochondrion]. Transport reaction, no gene assigned. PMID 12930836, 16288981, 911815.
- L-cysteine [cytoplasm] → L-cysteine [mitochondrion]. Transport reaction, no gene assigned. PMID 12930836, 16288981, 911815.
- L-threonine [cytoplasm] → L-threonine [mitochondrion]. Transport reaction, no gene assigned. PMID 12930836, 16288981, 911815.
- thioredoxin [cytoplasm] → thioredoxin [mitochondrion]. Active transport, no gene assigned. PMID 12930836, 16288981, 911815.
- L-2-aminoadipate(1-) [mitochondrion] + L-allysine [cytoplasm] ⇌ L-2-aminoadipate(1-) [cytoplasm] + L-allysine [mitochondrion]. Postulated transport reaction, no gene assigned. PMID 10049700, 10574970, 11389679, 11557028, 11564694, 12824232, 12930836, 14574404, 16288981, 911815.
- O-butanoylcarnitine [cytoplasm] ⇌ O-butanoylcarnitine [mitochondrion]. transport of bytyrylcarnitine into mitochondrial matrix, encoded by SLC25A20.
- (R)-3-aminoisobutyric acid [cytoplasm] ⇌ (R)-3-aminoisobutyric acid [mitochondrion]. transport of 3aib_D into mitochondria, no gene assigned.
- dATP(4-) [cytoplasm] → dATP(4-) [mitochondrion]. transport of dATP into mitochondria, no gene assigned. PMID 16816105.
- dCTP [cytoplasm] → dCTP [mitochondrion]. transport of dCTP into mitochondria, no gene assigned. PMID 16816105.
- dGTP [cytoplasm] → dGTP [mitochondrion]. transport of dGTP into mitochondria, no gene assigned. PMID 16816105.
- glycerone phosphate(2-) [mitochondrion] → glycerone phosphate(2-) [cytoplasm]. transport of DHAP into cytosol, no gene assigned.
- dTTP(4-) [cytoplasm] → dTTP(4-) [mitochondrion]. transport of dTTP into mitochondria, no gene assigned. PMID 16816105.
- FAD [cytoplasm] ⇌ FAD [mitochondrion]. Transport of fad into mitochondria, no gene assigned.
- NAD(1-) [cytoplasm] ⇌ NAD(1-) [mitochondrion]. transport of NAD into mitochondria, no gene assigned.
- diphosphate(3-) [cytoplasm] ⇌ diphosphate(3-) [mitochondrion]. diphopshate transporter, mitochondrial, no gene assigned. added during gap-filling.
- ubiquinol-10 [mitochondrion] ⇌ ubiquinol-10 [cytoplasm]. transport of ubiquinol into cytosol, no gene assigned.
- coenzyme Q10 [cytoplasm] ⇌ coenzyme Q10 [mitochondrion]. transport of ubiquinone into mitochondria, no gene assigned.
- H+ [mitochondrion] + L-argininium(1+) [cytoplasm] ⇌ H+ [cytoplasm] + L-argininium(1+) [mitochondrion]. arginine mitochondrial transport via ornithine carrier, encoded by SLC25A15 or SLC25A2. PMID 14598172.
- H+ [cytoplasm] + L-lysinium(1+) [cytoplasm] + L-argininium(1+) [mitochondrion] → H+ [mitochondrion] + L-lysinium(1+) [mitochondrion] + L-argininium(1+) [cytoplasm]. Mitochondrial Carrier (MC) TCDB:2.A.29.19.1, encoded by SLC25A2. PMID 14598172.
- H+ [cytoplasm] + L-lysinium(1+) [mitochondrion] + L-argininium(1+) [cytoplasm] → H+ [mitochondrion] + L-lysinium(1+) [cytoplasm] + L-argininium(1+) [mitochondrion]. Mitochondrial Carrier (MC) TCDB:2.A.29.19.1, encoded by SLC25A2. PMID 14598172.
- H+ [cytoplasm] + ornithine [cytoplasm] + L-argininium(1+) [mitochondrion] → H+ [mitochondrion] + L-argininium(1+) [cytoplasm] + ornithine [mitochondrion]. Mitochondrial Carrier (MC) TCDB:2.A.29.19.1, encoded by SLC25A2. PMID 14598172.
- H+ [cytoplasm] + L-argininium(1+) [cytoplasm] + ornithine [mitochondrion] → H+ [mitochondrion] + ornithine [cytoplasm] + L-argininium(1+) [mitochondrion]. Mitochondrial Carrier (MC) TCDB:2.A.29.19.1, encoded by SLC25A2. PMID 14598172.
- H+ [cytoplasm] + L-argininium(1+) [mitochondrion] + L-histidine [cytoplasm] → H+ [mitochondrion] + L-argininium(1+) [cytoplasm] + L-histidine [mitochondrion]. Mitochondrial Carrier (MC) TCDB:2.A.29.19.1, encoded by SLC25A2. PMID 14598172.
- H+ [cytoplasm] + L-argininium(1+) [cytoplasm] + L-histidine [mitochondrion] → H+ [mitochondrion] + L-argininium(1+) [mitochondrion] + L-histidine [cytoplasm]. Mitochondrial Carrier (MC) TCDB:2.A.29.19.1, encoded by SLC25A2. PMID 14598172.
- H+ [cytoplasm] + L-argininium(1+) [mitochondrion] + L-citrulline [cytoplasm] → H+ [mitochondrion] + L-argininium(1+) [cytoplasm] + L-citrulline [mitochondrion]. Mitochondrial Carrier (MC) TCDB:2.A.29.19.1, encoded by SLC25A2. PMID 14598172.
- H+ [cytoplasm] + L-argininium(1+) [cytoplasm] + L-citrulline [mitochondrion] → H+ [mitochondrion] + L-argininium(1+) [mitochondrion] + L-citrulline [cytoplasm]. Mitochondrial Carrier (MC) TCDB:2.A.29.19.1, encoded by SLC25A2. PMID 14598172.
- L-citrulline [mitochondrion] ⇌ L-citrulline [cytoplasm]. citrulline mitochondrial transport via proton antiport, encoded by SLC25A2 or SLC25A15. PMID 14598172.
- H+ [cytoplasm] + ornithine [mitochondrion] + L-citrulline [cytoplasm] → H+ [mitochondrion] + ornithine [cytoplasm] + L-citrulline [mitochondrion]. ornithine mitochondrial transport exchange with citruline, encoded by SLC25A15 or SLC25A2. PMID 14598172. TDV (ornithine carrier)
- ornithine [mitochondrion] + L-citrulline [cytoplasm] ⇌ ornithine [cytoplasm] + L-citrulline [mitochondrion]. Mitochondrial Carrier (MC) TCDB:2.A.29.19.1, encoded by SLC25A2. PMID 14770309, 14770310.
- H+ [cytoplasm] + L-lysinium(1+) [cytoplasm] + L-citrulline [mitochondrion] → H+ [mitochondrion] + L-lysinium(1+) [mitochondrion] + L-citrulline [cytoplasm]. Mitochondrial Carrier (MC) TCDB:2.A.29.19.1, encoded by SLC25A2. PMID 14598172.
- H+ [cytoplasm] + L-lysinium(1+) [mitochondrion] + L-citrulline [cytoplasm] → H+ [mitochondrion] + L-lysinium(1+) [cytoplasm] + L-citrulline [mitochondrion]. Mitochondrial Carrier (MC) TCDB:2.A.29.19.1, encoded by SLC25A2. PMID 14598172.
- H+ [cytoplasm] + L-citrulline [mitochondrion] + L-histidine [cytoplasm] → H+ [mitochondrion] + L-citrulline [cytoplasm] + L-histidine [mitochondrion]. Mitochondrial Carrier (MC) TCDB:2.A.29.19.1, encoded by SLC25A2. PMID 14598172.
- H+ [cytoplasm] + L-citrulline [cytoplasm] + L-histidine [mitochondrion] → H+ [mitochondrion] + L-citrulline [mitochondrion] + L-histidine [cytoplasm]. Mitochondrial Carrier (MC) TCDB:2.A.29.19.1, encoded by SLC25A2. PMID 14598172.
- H+ [cytoplasm] + L-histidine [cytoplasm] → H+ [mitochondrion] + L-histidine [mitochondrion]. Mitochondrial Carrier (MC) TCDB:2.A.29.19.1 (EC 4.2.1.1), encoded by SLC25A2. PMID 10938543, 11493685, 12713833, 12747791, 14640555, 17259996, 17504134, 17826101, 7011879, 7672338.
- H+ [cytoplasm] + L-lysinium(1+) [cytoplasm] + L-histidine [mitochondrion] → H+ [mitochondrion] + L-lysinium(1+) [mitochondrion] + L-histidine [cytoplasm]. Mitochondrial Carrier (MC) TCDB:2.A.29.19.1, encoded by SLC25A2. PMID 14598172.
- H+ [cytoplasm] + L-lysinium(1+) [mitochondrion] + L-histidine [cytoplasm] → H+ [mitochondrion] + L-lysinium(1+) [cytoplasm] + L-histidine [mitochondrion]. Mitochondrial Carrier (MC) TCDB:2.A.29.19.1, encoded by SLC25A2. PMID 14598172.
- H+ [cytoplasm] + ornithine [cytoplasm] + L-histidine [mitochondrion] → H+ [mitochondrion] + ornithine [mitochondrion] + L-histidine [cytoplasm]. Mitochondrial Carrier (MC) TCDB:2.A.29.19.1, encoded by SLC25A2. PMID 14598172.
- H+ [cytoplasm] + ornithine [mitochondrion] + L-histidine [cytoplasm] → H+ [mitochondrion] + ornithine [cytoplasm] + L-histidine [mitochondrion]. Mitochondrial Carrier (MC) TCDB:2.A.29.19.1, encoded by SLC25A2. PMID 14598172.
- H+ [cytoplasm] + L-histidine [mitochondrion] → H+ [mitochondrion] + L-histidine [cytoplasm]. Mitochondrial Carrier (MC) TCDB:2.A.29.19.1, encoded by SLC25A2. PMID 14598172, 8132483.
- H+ [cytoplasm] + ornithine [cytoplasm] + L-lysinium(1+) [mitochondrion] → H+ [mitochondrion] + L-lysinium(1+) [cytoplasm] + ornithine [mitochondrion]. Mitochondrial Carrier (MC) TCDB:2.A.29.19.1, encoded by SLC25A2. PMID 14598172.
- H+ [mitochondrion] + L-lysinium(1+) [cytoplasm] ⇌ H+ [cytoplasm] + L-lysinium(1+) [mitochondrion]. Lysine mitochondrial transport via ornithine carrier, encoded by SLC25A15 or SLC25A2. PMID 14598172.
- H+ [cytoplasm] + L-lysinium(1+) [cytoplasm] + ornithine [mitochondrion] → H+ [mitochondrion] + ornithine [cytoplasm] + L-lysinium(1+) [mitochondrion]. Mitochondrial Carrier (MC) TCDB:2.A.29.19.1, encoded by SLC25A2. PMID 14598172.
- H+ [cytoplasm] + ornithine [mitochondrion] → H+ [mitochondrion] + ornithine [cytoplasm]. ornithine mitochondrial transport via proton antiport, encoded by SLC25A15 or SLC25A2. PMID 14598172.
- (R)-carnitine [mitochondrion] → (R)-carnitine [cytoplasm]. L-carnitine transport out of mitochondria via diffusion, encoded by SLC25A20. PMID 14598172.
- (R)-carnitine [cytoplasm] + O-palmitoleoylcarnitine [mitochondrion] ⇌ (R)-carnitine [mitochondrion] + O-palmitoleoylcarnitine [cytoplasm]. Facilitated diffusion, no gene assigned. PMID 14598172, 1735445, 18406340, 1988962, 2351134, 2355017, 6361812, 7892212, 8132483.
- (R)-carnitine [cytoplasm] + O-malonylcarnitine [mitochondrion] ⇌ (R)-carnitine [mitochondrion] + O-malonylcarnitine [cytoplasm]. Facilitated diffusion, no gene assigned. PMID 14598172, 1735445, 18406340, 1988962, 2351134, 2355017, 6361812, 7892212, 8132483.
- O-acetyl-L-carnitine [cytoplasm] + (R)-carnitine [mitochondrion] → O-acetyl-L-carnitine [mitochondrion] + (R)-carnitine [cytoplasm]. Mitochondrial Carrier (MC) TCDB:2.A.29.8.3, encoded by SLC25A20. PMID 14598172, 1735445, 18406340, 1988962, 2351134, 2355017, 6361812, 7892212, 8132483.
- (R)-carnitine [cytoplasm] + C20:4 carnitine [peroxisome] → C20:4 carnitine [cytoplasm] + (R)-carnitine [peroxisome]. Facilitated diffusion, no gene assigned. PMID 14598172, 1735445, 18406340, 1988962, 2351134, 2355017, 6361812, 7892212, 8132483.
- (R)-carnitine [mitochondrion] + O-octanoyl-L-carnitine [cytoplasm] → (R)-carnitine [cytoplasm] + O-octanoyl-L-carnitine [mitochondrion]. Mitochondrial Carrier (MC) TCDB:2.A.29.8.3, encoded by SLC25A20. PMID 14598172, 1735445, 18406340, 1988962, 2351134, 2355017, 6361812, 7892212, 8132483.
- (R)-carnitine [mitochondrion] + (R)-oleoylcarnitine [cytoplasm] → (R)-carnitine [cytoplasm] + (R)-oleoylcarnitine [mitochondrion]. Mitochondrial Carrier (MC) TCDB:2.A.29.8.3, encoded by SLC25A20. PMID 14598172, 1735445, 18406340, 1988962, 2351134, 2355017, 6361812, 7892212, 8132483.
- (R)-carnitine [mitochondrion] + O-propanoylcarnitine [cytoplasm] → (R)-carnitine [cytoplasm] + O-propanoylcarnitine [mitochondrion]. Mitochondrial Carrier (MC) TCDB:2.A.29.8.3, encoded by SLC25A20. PMID 14598172, 1735445, 18406340, 1988962, 2351134, 2355017, 6361812, 7892212, 8132483.
- (R)-carnitine [mitochondrion] + O-butanoylcarnitine [cytoplasm] → (R)-carnitine [cytoplasm] + O-butanoylcarnitine [mitochondrion]. Mitochondrial Carrier (MC) TCDB:2.A.29.8.3, encoded by SLC25A20. PMID 14598172, 1735445, 18406340, 1988962, 2351134, 2355017, 6361812, 7892212, 8132483.
- H+ [cytoplasm] + 2-oxobutanoate [cytoplasm] → H+ [mitochondrion] + 2-oxobutanoate [mitochondrion]. TCDB:2.A.1.13.5 TCDB:2.A.1.13.1, encoded by SLC16A1 or SLC16A7. PMID 12107270, 12739169, 12829793, 17245649, 18375207, 8476015, 8557697, 9786900.
- H+ [cytoplasm] + 2-oxobutanoate [mitochondrion] → H+ [mitochondrion] + 2-oxobutanoate [cytoplasm]. TCDB:2.A.1.13.5 TCDB:2.A.1.13.1, encoded by SLC16A1 or SLC16A7. PMID 17603022, 6240978, 7876265.
- H+ [cytoplasm] + L-phenylalanine [cytoplasm] → H+ [mitochondrion] + L-phenylalanine [mitochondrion]. Transport reaction, no gene assigned. PMID 17603022, 6240978, 7876265.
- H+ [cytoplasm] + L-phenylalanine [mitochondrion] → H+ [mitochondrion] + L-phenylalanine [cytoplasm]. Transport reaction, no gene assigned. PMID 17603022, 6240978, 7876265.
- phosphate [mitochondrion] + sn-glycerol 3-phosphate(2-) [cytoplasm] → phosphate [cytoplasm] + sn-glycerol 3-phosphate(2-) [mitochondrion]. Major Facilitator(MFS) TCDB:2.A.1.4.7, encoded by SLC37A1. PMID 12811562.
- sn-glycerol 3-phosphate(2-) [mitochondrion] ⇌ sn-glycerol 3-phosphate(2-) [cytoplasm]. glycerol-3-phopshate transport, cytoplasm, no gene assigned. added during gap filling. No evidence found for such a reaction.